Organism: Homo sapiens
Source: CollecTRI
Content: signed transcription factor to target gene interactions collected from curated and text-mined resources

Activated targets (1):
- SHH (sonic hedgehog signaling molecule): GEREDB; PMID 9409670

Targets with no sign in the literature, counted as activated by default (3):
- HOXC5 (homeobox C5): ExTRI; PMID 1346761
- HOXD9 (homeobox D9): ExTRI; PMID 1756725
- ITGA8 (integrin subunit alpha 8): ExTRI; PMID 12060755

Transcription factor: HOXD11 (homeobox D11)
